C1y-C1y:O1a+*-*+S2a:C1y+C2x-C1y+C2x
KEGG reaction class RC01767 (atom-type changes at the reaction centre, the different atoms and the matched atoms)

## Substrate-product pairs
Benzo[a]pyrene-7,8-dihydrodiol / 7,8-Dihydro-7-hydroxy-8-S-glutathionyl-benzo[a]pyrene

## Reactions
Benzo[a]pyrene-7,8-dihydrodiol + Glutathione <=> 7,8-Dihydro-7-hydroxy-8-S-glutathionyl-benzo[a]pyrene + H2O (R07084)

## Pathways
Metabolism of xenobiotics by cytochrome P450 (rn00980)

## Orthologs
glutathione S-transferase [EC:2.5.1.18] (K00799)
prostaglandin-H2 D-isomerase / glutathione transferase [EC:5.3.99.2 2.5.1.18] (K04097)
glutathione S-transferase kappa 1 [EC:2.5.1.18] (K13299)
glutathione S-transferase P [EC:2.5.1.18] (K23790)
